Ubiquinone biosynthesis in Escherichia fergusonii (strain ATCC 35469 / DSM 13698 / CCUG 18766 / IAM 14443 / JCM 21226 / LMG 7866 / NBRC 102419 / NCTC 12128 / CDC 0568-73)

Class: Cofactor biosynthesis

Member: 4-hydroxybenzoate octaprenyltransferase, gene ubiA (EFER_4131), UniProt B7LL12, EC 2.5.1.39
  all-trans-octaprenyl diphosphate + 4-hydroxybenzoate = 4-hydroxy-3-(all-trans-octaprenyl)benzoate + diphosphate [RHEA:27782]
  Cofactors: Mg(2+)
  Location: Cell inner membrane; Multi-pass membrane protein
  Evidence for the pathway: by sequence model
Member: Ubiquinone/menaquinone biosynthesis C-methyltransferase UbiE, gene ubiE (EFER_3647), UniProt B7LU01, EC 2.1.1.163, 2.1.1.201
  a 2-demethylmenaquinol + S-adenosyl-L-methionine = a menaquinol + S-adenosyl-L-homocysteine + H(+) [RHEA:42640]
  a 2-methoxy-6-(all-trans-polyprenyl)benzene-1,4-diol + S-adenosyl-L-methionine = a 5-methoxy-2-methyl-3-(all-trans-polyprenyl)benzene-1,4-diol + S-adenosyl-L-homocysteine + H(+) [RHEA:28286]
  Evidence for the pathway: by sequence model
Member: Ubiquinone biosynthesis O-methyltransferase, gene ubiG (EFER_0933), UniProt B7LM95, EC 2.1.1.222, 2.1.1.64
  a 3-demethylubiquinol + S-adenosyl-L-methionine = a ubiquinol + S-adenosyl-L-homocysteine + H(+) [RHEA:44380]
  a 3-(all-trans-polyprenyl)benzene-1,2-diol + S-adenosyl-L-methionine = a 2-methoxy-6-(all-trans-polyprenyl)phenol + S-adenosyl-L-homocysteine + H(+) [RHEA:31411]
  Evidence for the pathway: by sequence model
Regulator: Probable protein kinase UbiB, gene ubiB (EFER_3645), UniProt B7LTZ9, EC 2.7.-.-
  Location: Cell inner membrane; Multi-pass membrane protein
  Function: Is probably a protein kinase regulator of UbiI activity which is involved in aerobic coenzyme Q (ubiquinone) biosynthesis.
